Reaction: NADH + (S)-(-)-citronellal = (1S,2R,4S)-neodihydrocarveol + NAD(+)
Not balanced or not checked.

The same reaction in each source database:
- ModelSEED: NAD + H+ + (1S,2R,4S)-Neo-dihydrocarveol = NADH + (S)-(-)-Citronellal

Names: alcohol dehydrogenase [NAD(P)+]; ALCOHOL-DEHYDROGENASE-NADP+-RXN.c.metaexp.CPD-10034_CPD-7986_NAD_NADH; alcohol dehydrogenase [NAD(P)]; alcohol:NAD(P)+ oxidoreductase; aldehyde reductase (NADPH/NADH); retinal reductase; alcohol dehydrogenase [NAD(P)(+)]
EC numbers: 1.1.1.71 (alcohol dehydrogenase [NAD(P)(+)])
Source identifiers: ModelSEED rxn35827
MetaNetX MNXR181163
